Possible Homo sapiens genes, matched automatically to the figure's text: IKBKE, IRF3, MAVS

Caption: Intracellular microbial components, such as viral dsRNA, are recognized by cytosolic pattern-recognition proteins (PRPs) like the RNA helicase RIG-I. Binding of dsRNA to the helicase region of RIG-I induces a conformational change in the protein, which exposes twin caspase activation and recruitment (CARD) domains. The CARD domains on RIG-I can then interact with a similar CARD domain on MAVS, which is localized on the outer mitochondrial membrane, to initiate an immune signaling cascade. The RIG-I:MAVS interaction activates kinases (represented here by IKKε) that phosphorylate pro-immune transcription factors (e.g. IRF3), which then translocate to the nucleus to initiate the production of cytokines, such as type 1 interferon.
Paper: The Role Of Mitochondria In The Mammalian Antiviral Defense System. Iain Scott. Mitochondrion. ;10(4):316-320. PMC2874622, F1
Pathway figure: The Role Of Mitochondria In The Mammalian Antiviral Defense System
